PMPCA (Homo sapiens): relations recorded in Comparative Toxicogenomics Database
Pathway Commons computed the links between genes from records about chemicals. Many just mean that two genes share a chemical or a treatment in the cited papers.

PMPCA has its expression controlled by INS [PMID 28628672]; PON1 [PMID 21673326].
PMPCA is affected by 3-isobutyl-1-methyl-7H-xanthine [PMID 28628672]; 4,4'-sulfonyldiphenol [PMID 31601247, 34186270]; Bisphenol B [PMID 34186270]; CGP 52608 [PMID 28238834]; FR900359 [PMID 37730182]; Resveratrol [PMID 23557933]; all-trans-retinoic acid [PMID 33167477]; aristolochic acid A [PMID 33212167]; benzatropine [PMID 34122009]; bisphenol A [PMID 31601247, 37567409]; bisphenol F [PMID 28628672, 34186270]; cisplatin [PMID 16803524, 27392435]; cobalt dichloride [PMID 19320972]; dexamethasone [PMID 28628672]; disodium selenite [PMID 18175754]; doxorubicin [PMID 29803840]; formaldehyde [PMID 23649840]; haloperidol [PMID 34122009]; indometacin [PMID 28628672]; ivermectin [PMID 32959892]; methyl methanesulfonate [PMID 23649840]; paracetamol [PMID 25704631]; phenobarbital [PMID 19159669]; sodium arsenite [PMID 34032870]; temozolomide [PMID 31758290].
PMPCA is affected by tunicamycin [PMID 22378314]; valproic acid [PMID 29154799].
PMPCA is in a complex with RORA.